4-carboxy-3-oxobutanoyl-coa (cpd16644) in ModelSEED biochemistry

Formed in:
- NAD + 4-carboxy-3-hydroxybutanoyl-coa <=> NADH + 4-carboxy-3-oxobutanoyl-coa (rxn12256)
Consumed in:
- CoA + 4-carboxy-3-oxobutanoyl-coa <=> Acetyl-CoA + Malonyl-CoA (rxn12257)